Regulated operon: ymaG
Organism: Bacillus subtilis 168
Source: DBTBS 4.1

Genes
Genes Synonyms Direction Genome position Function COG ID
ymaG
- 1865512..1865787

 

Operon evidence: upstream and downstream gene are on the opposite strand
Reference: Kuwana R, et al. (2002)

Promoters

Binding factor Regulation Location Absolute position Binding seq.(cis-element) Experimental evidence
SigK Promoter ND ND ND Kuwana R, et al. (2002): SDS-PAGE, RG

Terminator

Terminator sequence Absolute position Position from stop codon Free energy [kcal/mol] Downstream of
TTATTATTAAACGCAAAAGACCCCTTAAAAAGGGGTCTTTTTAAGTGTGTGA
                  >>>>>>>>   <<<<<<<<
1865485..1865503
9..27
-14.3
ymaG
